Regulon: Fur regulon
Species: Erythrobacter sp. NAP1
Database: RegPrecise 3
Biological process: Iron homeostasis
Effector: Iron ion, (Fe2+)
Regulator family: FUR
Regulator locus tag: NAP1_07740
Regulog: Fur - Sphingomonadales
Regulator type: Transcription factor
Regulation mode: repressor (activator)
Size: 26 genes in 11 operons
Method: comparative genomics reconstruction; positions are relative to the first gene's start codon

Regulated operons:
- omp1. Sites: TTTGAGAACAATTCTCAAT at -77 (score 5.2); TATGAGAATAGTTTTCAAT at -46 (score 4.8). Genes: omp1 (NAP1_15908): TonB-dependent siderophore receptor.
- NAP1_09252-fpr. Site: ATTGCAAATCATTCGCAAG at -38 (score 5.4). Genes: NAP1_09252: Ferric iron ABC transporter, iron-binding protein; fpr (NAP1_09247): Ferredoxin-NADP reductase.
- NAP1_11718. Site: ATTGCGAAGCGCTTGCAAT at -56 (score 5.1). Genes: NAP1_11718: Hypothetical protein.
- hemA. Site: ACTGCAAATCGCTCGCAAA at -195 (score 5.1). Genes: hemA (NAP1_03945): 5-aminolevulinate synthase (EC 2.3.1.37).
- tonB2. Site: ATTGCGAACAGGTCGCAAT at -141 (score 5.6). Genes: tonB2 (NAP1_01425): Ferric siderophore transport system, periplasmic binding protein TonB.
- sufS2-NAP1_01440-sufS-fdx. Site: ATCGAGAATCGTTCTCATT at -82 (score 4.8). Genes: sufS2 (NAP1_01435): Cysteine desulfurase (EC 2.8.1.7); NAP1_01440: Hypothetical protein; sufS (NAP1_01445): Cysteine desulfurase (EC 2.8.1.7); fdx (NAP1_01450): Ferredoxin, 2Fe-2S.
- bfd-bfr. Site: ATTGAGAAAGAGTTGCATA at -62 (score 4.4). Genes: bfd (NAP1_00235): Bacterioferritin-associated ferredoxin; bfr (NAP1_00240): Bacterioferritin.
- iscR-sufB-NAP1_13243-NAP1_13248-sufC-NAP1_13258-sufD-sufS-NAP1_13273-sufA. Site: TTTAAGAATGACTCGCAAC at -39 (score 4.9). Genes: iscR (NAP1_13233): Iron-sulfur cluster regulator IscR; sufB (NAP1_13238): Iron-sulfur cluster assembly protein SufB; NAP1_13243: Acetyltransferase, GNAT family; NAP1_13248: Hypothetical protein; sufC (NAP1_13253): Iron-sulfur cluster assembly ATPase protein SufC; NAP1_13258: Hypothetical protein; sufD (NAP1_13263): Iron-sulfur cluster assembly protein SufD; sufS (NAP1_13268): Cysteine desulfurase (EC 2.8.1.7), SufS subfamily; NAP1_13273: PaaD-like protein (DUF59) involved in Fe-S cluster assembly; sufA (NAP1_13278): Iron binding protein SufA for iron-sulfur cluster assembly.
- dps. Site: TTTGCGAACAGTTCGCATT at -40 (score 5.6). Genes: dps (NAP1_10333): DNA-binding ferritin-like protein (oxidative damage protectant).
- omp9-NAP1_15913. Sites: CTTGCGAGTAATTCTCAAT at -82 (score 5); TTTGCGAGTCATTGTCATT at -51 (score 4.7). Genes: omp9 (NAP1_15918): TonB-dependent siderophore receptor; NAP1_15913: Hypothetical protein.
- mdh. Site: ATTGCGAACTATTTGCGAA at -172 (score 4.9). Genes: mdh (NAP1_07210): Malate dehydrogenase (EC 1.1.1.37).
